Kinetic measurements of one enzymatic reaction
Cavia porcellus: protein-glutamine gamma-glutamyltransferase (EC 2.3.2.13), Q7M0F8. Source: Mechanism of action of guinea pig liver transglutaminase (PMID 5794235).
  - forward direction; tissue liver; rate law Ping Pong (modified); pH 8; concentration(Benzyloxycarbonyl-Gln-Gly) 0.00143 to 0.08 M, Km(Benzyloxycarbonyl-Gln-Gly) 0.057 ± 0.007 M, Km(Glycine ethyl ester) 0.00033 ± 5e-05 M, concentration(Glycine ethyl ester) 8.7e-06 to 0.00013 M, Kd(Benzyloxycarbonyl-Gln-Gly) 0.0037 ± 0.0007 M
  - forward direction; tissue liver; rate law Ping Pong Bi Bi; pH 8; Km(Benzyloxycarbonyl-Gln-Gly) 0.0037 ± 0.0007 M, concentration(Glycine ethyl ester) 2e-05 to 0.00025 M, Kd(Benzyloxycarbonyl-Gln-Gly) 0.015 ± 0.005 M, concentration(NH3) 0.0005 M, Km(Glycine ethyl ester) 0.00033 ± 5e-05 M, unknown 0.00012 ± 5e-05 M, Km(Benzyloxycarbonyl-Gln-Gly) 0.057 ± 0.007 M, concentration(Benzyloxycarbonyl-Gln-Gly) 0.008 M

Reaction: Benzyloxycarbonyl-Gln-Gly + Glycine ethyl ester <-> NH3 + Benzyloxycarbonyl-alpha-L-glutamyl(gamma-glycineethylester)glycine (SABIO-RK)
MetaNetX Reaction: MNXR133425